EC 3.5.2.6: beta-lactamase (BRENDA) (part 13 of 44)
Reaction: A beta-lactam + H2O = a substituted beta-amino acid

Substrates and products (continued):
- tebipenem + H2O -> (4R,5S)-5-[(1S,2R)-1-carboxy-2-hydroxypropyl]-3-[[1-(4,5-dihydro-1,3-thiazol-2-yl)azetidin-3-yl]sulfanyl]-4-methyl-4,5-dihydro-1H-pyrrole-2-carboxylic acid (very low activity, active site of BlaC-tebipenem Michaelis-Menten complex showing interactions and interatomic distances between tebipenem and active site residues, overview); Mycobacterium tuberculosis [Hazra 2014]
- temocillin + H2O -> (2R,4S)-2-[(S)-carboxy[[carboxy(thiophen-3-yl)acetyl]amino]methoxymethyl]-5,5-dimethyl-1,3-thiazolidine-4-carboxylic acid; Klebsiella pneumoniae [Docquier 2009]
- ticarcillin + H2O -> (2R,4S)-2-[(R)-carboxy[[(2R)-2-carboxy-2-(thiophen-3-yl)acetyl]amino]methyl]-5,5-dimethyl-1,3-thiazolidine-4-carboxylic acid; Stenotrophomonas maltophilia, Serratia fonticola, Enterobacter cloacae, Escherichia coli, Shewanella algae, Pseudomonas aeruginosa, Acinetobacter baumannii, Fusobacterium nucleatum, Citrobacter koseri, Pseudomonas putida, Alkalihalobacillus clausii, Achromobacter xylosoxidans, Klebsiella pneumoniae, Pectobacterium carotovorum, Burkholderia cenocepacia, Pseudomonas luteola, Acinetobacter bereziniae, Pseudomonas otitidis, Mycolicibacterium smegmatis [Crowder 1998, Peduzzi 1997, Mariotte-Boyer 1996, Brun 1994, Heritier 2004, Girlich 2004, Castanheira 2004, Poirel 2005a, Heritier 2005, Voha 2006, Petrella 2006, Docquier 2003, Girlich 2007, Doi 2008, Mendonca 2008, Stoczko 2008, Poirel 2009, Doublet 2010, Borgianni 2011, Santella 2011, Bonnin 2012, Borgianni 2015, Bansal 2017]
- ticarcillin + H2O -> (2R,4S)-2-[(R)-carboxy[[(2R)-2-carboxy-2-(thiophen-3-yl)acetyl]amino]methyl]-5,5-dimethyl-1,3-thiazolidine-4-carboxylic acid (130% of the activity with amoxicillin); Shewanella livingstonensis [Poirel 2005b]
- ticarcillin + H2O -> (2R,4S)-2-[(R)-carboxy[[(2R)-2-carboxy-2-(thiophen-3-yl)acetyl]amino]methyl]-5,5-dimethyl-1,3-thiazolidine-4-carboxylic acid (beta-lactamases CTX-M-25); Escherichia coli [Munday 2004]
- ticarcillin + H2O -> (2R,4S)-2-[(R)-carboxy[[(2R)-2-carboxy-2-(thiophen-3-yl)acetyl]amino]methyl]-5,5-dimethyl-1,3-thiazolidine-4-carboxylic acid (beta-lactamases CTX-M-26); Klebsiella pneumoniae [Munday 2004]

Metals and ions:
- analysis of the metal content of enzyme VIM-2, metal binding kinetics, overview; Pseudomonas aeruginosa [Aitha 2014]
- metal-binding to metal-free IMP-1 follows a positive-cooperative mode; Serratia marcescens [Griffin 2011]
- metallo-beta-lactamase; Pseudomonas aeruginosa [Takeda 2008]
- mononuclear metal ion containing and heterobimetallic analogues of the enzyme are generated and characterized using kinetic and spectroscopic studies. Heterobimetallic analogues (ZnCoL1, ZnFeL1, FeFeL1, and CoCoL1) analogues of L1 are generated, and stopped flow kinetic studies revealed that these enzymes rapidly hydrolyze nitrocefin and that there are large amounts of the reaction intermediate formed during the reaction; Stenotrophomonas maltophilia [Hu 2008c]
- no effect by Ca2+, Mg2+, K+, and EDTA; Pseudomonas aeruginosa [Paetzel 2000]
- the metal binding sites, particularly the Zn2 site, in metallo-beta-lactamase L1 are very flexible and can accommodate a number of different divalent metal ions; Escherichia coli [Hu 2009a]
- two metal ions are required for the hydrolytic activity of native zinc class B1 MBL BcII and highlight the importance of the Zn2 site during turnover; Bacillus cereus [Badarau 2008]
- Ca2+ (activate enzyme); Aeromonas sobria [Yang 1996]
- Cd2+ (activates 1.65fold); Pseudomonas aeruginosa [Paetzel 2000]
- Cd2+ (metalloenzyme); Bacillus cereus [Llarrull 2008]
- Co2+ (Co2+ substituted enzyme: half of the activity of Zn2+enzyme); Bacteroides fragilis [Wang 1998]
- Co2+ (UV-vis studies on IMP-1 containing 1 equivalent of Co(II) show a strong ligand-to-metal charge transition at 340 nm, and the intensity of this feature increases when the second equivalent of Co(II) is added to the enzyme); Serratia marcescens [Griffin 2011]
- Co2+ (activates 1.4fold); Pseudomonas aeruginosa [Paetzel 2000]
- Co2+ (metalloenzyme); Bacillus cereus, Aeromonas veronii bv. sobria [Llarrull 2008, Sharma 2008, Badarau 2008]
- Co2+ (mononuclear Co(2+)- and Fe(3+)-containing lactamase L1 are essentially inactive); Stenotrophomonas maltophilia [Hu 2008c]
- Co2+ (preparation of a Co(II)-substituted VIM-2 analogue, crystal structure analysis, overview); Pseudomonas aeruginosa [Aitha 2014]
- Cu2+ (activates 1.75fold); Pseudomonas aeruginosa [Paetzel 2000]
- Cu2+ (metalloenzyme); Escherichia coli [Hu 2009a]
- Fe3+ (mononuclear Co(2+)- and Fe(3+)-containing lactamase L1 are essentially inactive); Stenotrophomonas maltophilia [Hu 2008c]
- KCl (leads to dissociation of the dimer); Pseudomonas aeruginosa [Paetzel 2000]
- Mg2+ (activate enzyme); Aeromonas sobria [Yang 1996]
- Mn2+ (activate enzyme); Aeromonas sobria [Yang 1996]
- Mn2+ (activates slightly, 1.12fold); Pseudomonas aeruginosa [Paetzel 2000]
- NaCl (40% activity increase at 0.5 M); Aliivibrio salmonicida [Kristiansen 2015]
- NaCl (leads to dissociation of the dimer); Pseudomonas aeruginosa [Paetzel 2000]
- Ni2+ (Ni2+ binds in the Zn2+-site and the ring-opened product coordinates Ni2+); Escherichia coli [Hu 2009a]
- Ni2+ (activates 1.3fold); Pseudomonas aeruginosa [Paetzel 2000]
- Zinc (enzyme contains one zinc ion); Aeromonas hydrophila [Garau 2005]
- Zinc (the Zn-Zn distance in D120E mutant is increased by 0.3 A compared with wild-type enzyme); Serratia marcescens [Yamaguchi 2005]
- Zn2+; Elizabethkingia meningoseptica, Pseudomonas aeruginosa, Pectobacterium carotovorum [Rossolini 1998, Juan 2008, Stoczko 2008]
- Zn2+ (VIM metallo-beta-lactamases, VIM-1 and VIM-13 inactivation by Zn2+ removal); Pseudomonas aeruginosa [Juan 2008]
- Zn2+ (VIM-2 is a Zn-beta-lactamase); Pseudomonas aeruginosa [Garcia-Saez 2008]
- Zn2+ (Zn2+ ions have a pronounced stabilizing effect and are necessary for preserving the structure); Pseudomonas aeruginosa [Lassaux 2011]
- Zn2+ (a di-Zn(II)-containing hydrolase, coordination geometry of Zn2 in IMP-2 is different from that of IMP-1, unlike Zn1, the electron density map at Zn2 shows the existence of partially dissociated Zn(II) ion from the active site structure, overview); Acinetobacter baumannii [Yamaguchi 2015]
- Zn2+ (a di-zinc enzyme, meropenem enzyme-bound structure with Zn2+, PDB ID 5AXO, overview. Zn1 and Zn2 at the active site pocket bind in a distance of 3.5A. The zinc ions are involved in inhibitor binding); Serratia marcescens [Gangadharappa 2019]
- Zn2+ (a dizinc enzyme); Pseudomonas otitidis [Borgianni 2015]
- Zn2+ (a zinc enzyme); Aliivibrio salmonicida [Kristiansen 2015]
- Zn2+ (a zinc metalloenzyme); Klebsiella pneumoniae, Acinetobacter baumannii, Escherichia coli [Makena 2015]
- Zn2+ (absolutely required, dinuclear zinc-metalloenzyme, metal-binding Asp, the wild-type conatins 1.9 mol of Zn2+ per mol of subunit, D120 mutant enzymes show reduced metal content, overview); Stenotrophomonas maltophilia [Garrity 2004]
- Zn2+ (activates 1.65fold); Pseudomonas aeruginosa [Paetzel 2000]
- Zn2+ (beta-lactamase II); Bacillus cereus [Sutton 1987, Thatcher 1975b, Davies 1974]
- Zn2+ (catalytically active with one zinc); Aeromonas hydrophila [Horsfall 2007]
- Zn2+ (dependent); Klebsiella pneumoniae, Stenotrophomonas maltophilia [Kontou 2007, Nauton 2008]
- Zn2+ (dependent on, crystal structure analysis, overview); Pseudomonas aeruginosa [Aitha 2014]
- Zn2+ (dependent on, metalloenzyme, located at the active site); Bacillus cereus [Bounaga 2001]
- Zn2+ (enzyme binds 2 equivalents of Zn2+); Serratia marcescens [Griffin 2011]
- Zn2+ (enzyme has a a fourcoordinate Zn2 site and both tetrahedral and pentacoordinated Zn1 sites); Pseudomonas aeruginosa [Borra 2011]
- Zn2+ (enzyme possesses a binding site motif unique for metallo-beta-lactamases); Stenotrophomonas maltophilia [Denny 2002]
- Zn2+ (included in assay medium); Pseudomonas putida [Koh 2008]
- Zn2+ (metalloenzyme); Escherichia coli, Stenotrophomonas maltophilia, Bacillus cereus [Hu 2009a, Hu 2008c, Llarrull 2008]
- Zn2+ (metalloenzyme, 2 Zn2+ binding sites); Elizabethkingia meningoseptica [Garcia-Saez 2003]
- Zn2+ (metalloenzyme, E152C mutant contains 0.80 equivalents of Zn, which is similar to the metal content of wild type enzyme); Aeromonas veronii bv. sobria [Sharma 2008]
- Zn2+ (metalloenzyme, dependent, exist either as mononuclear or as dinuclear enzymes); Bacillus cereus [Badarau 2008]
- Zn2+ (penicillase I); Bacillus sp. (in: Bacteria) [Sunaga 1979]
- Zn2+ (protein binds one equivalent of zinc, no inhibition by a second equivalent of zinc); Serratia fonticola [Fonseca 2011]
- Zn2+ (required for activity); Stenotrophomonas maltophilia, Bacteroides fragilis [Crowder 1998, Wang 1998]
- Zn2+ (the active-site residues His120, His122 and His189 are co-ordinated to Zn1 metal ion, whereas Asp124, Cys208 and His250 are co-ordinated to Zn2 metal ion for their catalytic activity. The di-zinc centre of NDM-7 is located at the bottom of the shallow groove and is a part of the binding pocket of the enzyme. The two Zn metal ions present in the active-site cleft take part in the catalytic activity of the NDM-7 via bridging to different active-site residues by forming strong interactions); Klebsiella pneumoniae [Kumar 2019]
- Zn2+ (two Zn2+ ions are located at the active sites); Pseudomonas aeruginosa [Yamaguchi 2007]
- Zn2+ (two mol of Zn2+/mol protein); Bacteroides fragilis [Wang 1998]
- Zn2+ (two zinc ions are coordinated with conserved amino acid residues located in segments 2 to 5); Sulfurisphaera tokodaii [Shimada 2010]
- Zn2+ (zinc content is determined by ICP-MS. Position of the second inhibitory zinc ion has not been identified); Aeromonas hydrophila [Bebrone 2008]
- Zn2+ (zinc-containing metalloenzyme); Pseudomonas aeruginosa [Juan 2008, Garcia-Saez 2008]

Activators (+):
- imipenem and cefoxitin do not induce OXA-114 expression; Achromobacter xylosoxidans [Doi 2008]
- pyridine-2,3-dicarboxylic acid (30% increase of activity at 0.1 mM); Aeromonas hydrophila [Horsfall 2007]
- pyridine-2,5-dicarboxylic acid (14% increase of activity at 0.1 mM); Aeromonas hydrophila [Horsfall 2007]
- pyridine-3,4-dicarboxylic acid (16% increase of activity at 0.1 mM); Aeromonas hydrophila [Horsfall 2007]

Inhibitors (-):
- Citrobacter freundii has a cefepime and cefpirome resistance; Citrobacter freundii [Ahmed 2008]
- MIC values, overview; Pseudomonas aeruginosa [Bedenic 2008]
- beta-ketophosphonates are less effective against OXA-10 enzyme, effective inhibitors of the class D OXA-1 enzyme and the class C P99 enzyme; Enterobacter cloacae [Perumal 2008]
- beta-ketophosphonates are less effective against OXA-10 enzyme, effective inhibitors of the class D OXA-1 enzyme and the class C P99 enzyme; beta-ketophosphonates are less effective against OXA-10 enzyme, effective inhibitors of the class D OXA-1 enzyme and the class C P99 enzyme; beta-ketophosphonates are less effective against OXA-10 enzyme, effective inhibitors of the class D OXA-1 enzyme and the class C P99 enzyme; Escherichia coli [Perumal 2008]
- blaIMP-positive Pseudomonas aeruginosa strains ,obtained from clinical specimens, are resistant to beta-lactam, fluoroquinolone and aminoglycoside agents. Efficacies of polymyxin B, colistin, and other antipseudomonal agents against IMP-type MBL-producing Pseudomonas aeruginosa both in vitro and in vivo, MIC values, overview; Pseudomonas aeruginosa [Miyajima 2008]
- carbapenem resistance screening of diverse clinical strains by a 2-mercaptopropionic acid inhibition test method, determination of MIC values, overview; Pseudomonas aeruginosa [Tsuchimochi 2008]
- carbapenems such as meropenem, doripenem, and ertapenem react with the enzyme to form enzyme-drug covalent complexes that are hydrolyzed extremely slowly; Mycobacterium tuberculosis [Hazra 2014]
- development of diaryl-substituted azolylthioacetamides as metallo-beta-lactamase-1 enzyme inhibitors, overview; Bacteroides fragilis [Zhang 2014]
- development of diaryl-substituted azolylthioacetamides as metallo-beta-lactamase-1 enzyme inhibitors, overview no inhibition by N-(1,3-benzothiazol-2-yl)-2-[[5-(2-hydroxyphenyl)-1,3,4-thiadiazol-2-yl]sulfanyl]acetamide, N-phenyl-2-[[5-(pyridin-4-yl)-1,3,4-thiadiazol-2-yl]sulfanyl]acetamide, N-(1,3-benzothiazol-2-yl)-2-[[5-(pyridin-3-yl)-1,3,4-oxadiazol-2-yl]sulfanyl]acetamide, N-(1,3-benzothiazol-2-yl)-2-[[5-(pyridin-3-yl)-1,3,4-thiadiazol-2-yl]sulfanyl]acetamide, N-phenyl-2-[[5-(pyridin-4-yl)-1,3,4-oxadiazol-2-yl]sulfanyl]acetamide, and N-phenyl-2-[[5-(pyridin-4-yl)-1,3,4-thiadiazol-2-yl]sulfanyl]acetamide, poor inhibition by N-(1,3-benzothiazol-2-yl)-2-[[5-(2-hydroxyphenyl)-4H-1,2,4-triazol-3-yl]sulfanyl]acetamide, 2-[[5-(2-hydroxyphenyl)-1,3,4-thiadiazol-2-yl]sulfanyl]-N-phenylacetamide, N-(1,3-benzothiazol-2-yl)-2-[[5-(pyridin-4-yl)-1,3,4-thiadiazol-2-yl]sulfanyl]acetamide, N-phenyl-2-[[5-(pyridin-4-yl)-1,3,4-oxadiazol-2-yl]sulfanyl]acetamide, N-(1,3-benzothiazol-2-yl)-2-[[5-(pyridin-3-yl)-4H-1,2,4-triazol-3-yl]sulfanyl]acetamide, and N-phenyl-2-[[5-(pyridin-4-yl)-4H-1,2,4-triazol-3-yl]sulfanyl]acetamide; development of eighteen diaryl-substituted azolylthioacetamides as metallo-beta-lactamase enzyme inhibitors, overview. No inhibition by N-(1,3-benzothiazol-2-yl)-2-[[5-(pyridin-3-yl)-1,3,4-oxadiazol-2-yl]sulfanyl]acetamide, N-(1,3-benzothiazol-2-yl)-2-[[5-(pyridin-3-yl)-1,3,4-thiadiazol-2-yl]sulfanyl]acetamide, N-phenyl-2-[[5-(pyridin-4-yl)-1,3,4-oxadiazol-2-yl]sulfanyl]acetamide, and N-phenyl-2-[[5-(pyridin-4-yl)-1,3,4-thiadiazol-2-yl]sulfanyl]acetamide. Docking studies reveal that the azolylthioacetamides, which have the broadest inhibitory activity, coordinate to the ZnII ion(s) preferentially via the triazole moiety, while other moieties interact mostly with the conserved active site residues; Aeromonas veronii [Zhang 2014]
- development of eighteen diaryl-substituted azolylthioacetamides as New Delhi metallo-beta-lactamase-1 enzyme inhibitors, overview; Stenotrophomonas maltophilia [Zhang 2014]
- dynamic behavior of the enzyme over simulation time with natural inhibitors using molecular dynamics studies, molecular docking, overview. The zinc ions are involved in inhibitor binding. Inhibitor binding alters the enzyme conformation. The natural inhibitors impairs the substrate binding by occupying a part of enzyme active site; Serratia marcescens [Gangadharappa 2019]
- hydrolysis of cephalosporin beta-lactam antibiotics generates dihydrothiazines which subsequently undergo isomerization at C6 by C-S bond cleavage and through the intermediacy of a thiol. These thiols can be trapped by the beta-lactamase from Bacillus cereus, causing inhibition of the enzyme. The rate of production of the thiol corresponds to the rate of inhibition, and the inhibition constants are in the micromolar range but vary with the nature of the cephalosporin derivative. The thiol binds to the zinc ion, which in turn perturbs the metal-bound histidines. Inhibition is slowly removed as the thiol becomes oxidized or undergoes further degradation. The thiol intermediate generated from cephalothin is a slow binding inhibitor. There is no observed inhibition from the analogous degradation products from penicillins; Bacillus cereus [Badarau 2005]
- imipenem, meropenem or doripenem do not behave as inactivators; Escherichia coli [Ishii 2007]
- inhibition by vanadate-catechol complex. 0.1 mM vanadate, varied catechol; vanadate alone (to 1.0 mM) and catechol alone (to 2.0 mM) do not inhibit. Compounds that afford no inhibition are 2,3-dihydroxybenzoic acid, 2,3-dihydroxypyridine (3-hydroxypyrid-2-one), cis-1,2-dihydroxycyclohexane, and L-mandelic acid; Enterobacter cloacae, Escherichia coli [Adediran 2008]
- inhibition kinetics; Bacillus licheniformis, Enterobacter cloacae [Fonze 2002, Bell 2002]
- inhibition mechanism, wild-type and mutant N152A enzyme; Escherichia coli [Trehan 2001]
- kinetic inhibitory profiles of monocyclic beta-lactams and carbapenems against FOX-4, overview; Escherichia coli [Papp-Wallace 2014]
- mechanism-based inhibition mechanism; Klebsiella pneumoniae [Kuzin 2001]
- metallo-beta-lactamases are not inhibited by clinical beta-lactamase inhibitors; Pseudomonas aeruginosa [Samuelsen 2008b]
- mutation at the glutamate residues in the omega-loop of SHV-14, i.e. E126, E164, and E167, render beta-lactamase inhibitors more efficient; Klebsiella pneumoniae [Kumar 2018]
- no inactivation by 3 mM EDTA; Moraxella catarrhalis, Moraxella nonliquefaciens [Eliasson 1992]
- no inhibition by Arg-Arg; Bacillus anthracis, Enterobacter cloacae, Escherichia coli [Huang 2003]
- no inhibition by boric acid, cefotaxime, PMSF; [Haemophilus] ducreyi [Lawung 2001]

References:
[Sutton 1987] Sutton, B.J.; Artymiuk, P.J.; Cordero-Barboa, A.E.; Little, C.; Phillips, D.C.; Waley, S.G. An X-ray-crystallographic study of beta-lactamase II from Bacillus cereus at 0.35 nm resolution (1987), Biochem. J., 248, 181-188.
[Sunaga 1979] Sunaga, T.; Akiba, T.; Horikoshi, K. Separation and properties of penicillinase of an alkalophilic Bacillus (1979), Agric. Biol. Chem., 43, 477-480.
[Thatcher 1975b] Thatcher, D.R. beta-Lactamase (Bacillus cereus) (1975), Methods Enzymol., 43, 640-652.
[Davies 1974] Davies, R.B.; Abrahym, E.P. Separation, purification and properties of beta-lactamase I and beta-lactamase II from Bacillus cereus 569/H/9 (1974), Biochem. J., 143, 115-127.
[Rossolini 1998] Rossolini, G.M.; Franceschini, N.; Riccio, M.L.; Mercuri, P.S.; Perilli, M.; Galleni, M.; Frere, J.M.; Amicosante,G. Characterisation and sequence of the Chryseobacterium (flavobacterium) meningosepticum carbapenemase: a new molecular class B beta-lactamase showing a broad substrate profile (1998), Biochem. J., 332, 145-152.
[Crowder 1998] Crowder, M.W.; Walsh, T.R.; Banovic, L.; Pettit, M.; Spencer, J. Overexpression, purification, and characterization of the cloned metallo-beta-lactamase L1 from Stenotrophomonas maltophilia (1998), Antimicrob. Agents Chemother., 42, 921-926.
[Wang 1998] Wang, Z.; Benkovic, S. Purification, characterization, and kinetic studies of a soluble Bacteroides fragilis metallo-beta-lactamase that provides multiple antibiotic resistance (1998), J. Biol. Chem., 273, 22402-22408.
[Peduzzi 1997] Peduzzi, J.; Farzaneh, S.; Reynaud, A.; Barthelemy, M.; Labia, R. Characterization and amino acid sequence analysis of a new oxyimino cephalosporin-hydrolysing class A beta-lactamase from Serratia fonticolc CUV (1997), Biochim. Biophys. Acta, 1341, 58-70.
[Mariotte-Boyer 1996] Mariotte-Boyer, S.; Nicolas-Chanoine, M.H.; Labia, R. A kinetic study of NMC-A beta-lactamase, an Ambler class A carbapenemase also hydrolysing cephamycins (1996), FEMS Microbiol. Lett., 143, 29-33.
[Yang 1996] Yang, A.; Bush, K. Biochemical characterization of the carbapenem-hydrolyzing beta-lactamse AsbM1 from Aeromonas sobria AER 14M; a member of a novel subgroup of metallo-beta-lactamases (1996), FEMS Microbiol. Lett., 137, 193-200.
[Brun 1994] Brun, T.; Peduzzi, J.; Canica, M.M.; Gerard, P.; Nevot, P.; Barthelemy, M.; Labia, R. Characterization and amino acid sequence of IRT-4, a novel TEM-type enzyme with a decreased susceptibility to beta-lactamase inhibitors (1994), FEMS Microbiol. Lett., 120, 111-118.
[Eliasson 1992] Eliasson, I.; Kamme, C.; Vang, M.; Waley, S.G. Characterization of cell-bound papain-soluble beta-lactamases in BRO-1 and BRO-2 producing strains of Moraxella (Branhamella) catarrhalis and Moraxella nonliquefaciens (1992), Eur. J. Clin. Microbiol. Infect. Dis., 11, 313-321.
[Kuzin 2001] Kuzin, A.P.; Nukaga, M.; Nukaga, Y.; Hujer, A.; Bonomo, R.A.; Knox, J.R. Inhibition of the SHV-1 beta-lactamase by sulfones: crystallographic observation of two reaction intermediates with tazobactam (2001), Biochemistry, 40, 1861-1866.
[Trehan 2001] Trehan, I.; Beadle, B.M.; Shoichet, B.K. Inhibition of AmpC beta-lactamase through a destabilizing interaction in the active site (2001), Biochemistry, 40, 7992-7999.
[Fonze 2002] Fonze, E.; Vanhove, M.; Dive, G.; Sauvage, E.; Frere, J.M.; Charlier, P. Crystal structures of the Bacillus licheniformis BS3 class A beta-lactamase and of the acyl-enzyme adduct formed with cefoxitin (2002), Biochemistry, 41, 1877-1885.
[Bell 2002] Bell, J.H.; Pratt, R.F. Mechanism of inhibition of the beta-lactamase of Enterobacter cloacae P99 by 1:1 complexes of vanadate with hydroxamic acids (2002), Biochemistry, 41, 4329-4338.
[Bounaga 2001] Bounaga, S.; Galleni, M.; Laws, A.P.; Page, M.I. Cysteinyl peptide inhibitors of Bacillus cereus zinc beta-lactamase (2001), Bioorg. Med. Chem., 9, 503-510.
[Denny 2002] Denny, B.J.; Lambert, P.A.; West, P.W.J. The flavonoid galangin inhibits the L1 metallo-beta-lactamase from Stenotrophomonas maltophilia (2002), FEMS Microbiol. Lett., 208, 21-24.
[Garcia-Saez 2003] Garcia-Saez, I.; Hopkins, J.; Papamicael, C.; Franceschini, N.; Amicosante, G.; Rossolini, G.M.; Galleni, M.; Frere, J.M.; Dideberg, O. The 1.5-A structure of Chryseobacterium meningosepticum zinc beta-lactamase in complex with the inhibitor, D-captopril (2003), J. Biol. Chem., 278, 23868-23873.
[Garrity 2004] Garrity, J.D.; Carenbauer, A.L.; Herron, L.R.; Crowder, M.W. Metal binding Asp-120 in metallo-beta-lactamase L1 from Stenotrophomonas maltophilia plays a crucial role in catalysis (2004), J. Biol. Chem., 279, 920-927.
[Paetzel 2000] Paetzel, M.; Danel, F.; de Castro, L.; Mosimann, S.C.; Page, M.G.; Strynadka, N.C. Crystal structure of the class D beta-lactamase OXA-10 (2000), Nat. Struct. Biol., 7, 918-925.
[Huang 2003] Huang, W.; Beharry, Z.; Zhang, Z.; Palzkill, T. A broad-spectrum peptide inhibitor of beta-lactamase identified using phage display and peptide arrays (2003), Protein Eng., 16, 853-860.
[Lawung 2001] Lawung, R.; Prachayasittikul, V.; Bulow, L. Purification and characterization of a beta-lactamase from Haemophilus ducreyi in Escherichia coli (2001), Protein Expr. Purif., 23, 151-158.
[Heritier 2004] Heritier, C.; Poirel, L.; Nordmann, P. Genetic and biochemical characterization of a chromosome-encoded carbapenem-hydrolyzing ambler class D beta-lactamase from Shewanella algae (2004), Antimicrob. Agents Chemother., 48, 1670-1675.
[Girlich 2004] Girlich, D.; Naas, T.; Nordmann, P. Biochemical characterization of the naturally occurring oxacillinase OXA-50 of Pseudomonas aeruginosa (2004), Antimicrob. Agents Chemother., 48, 2043-2048.
[Castanheira 2004] Castanheira, M.; Toleman, M.A.; Jones, R.N.; Schmidt, F.J.; Walsh, T.R. Molecular characterization of a beta-lactamase gene, blaGIM-1, encoding a new subclass of metallo-beta-lactamase (2004), Antimicrob. Agents Chemother., 48, 4654-4661.
[Munday 2004] Munday, C.J.; Boyd, D.A.; Brenwald, N.; Miller, M.; Andrews, J.M.; Wise, R.; Mulvey, M.R.; Hawkey, P.M. Molecular and kinetic comparison of the novel extended-spectrum beta-lactamases CTX-M-25 and CTX-M-26 (2004), Antimicrob. Agents Chemother., 48, 4829-4834.
[Poirel 2005a] Poirel, L.; Brinas, L.; Verlinde, A.; Ide, L.; Nordmann, P. BEL-1, a novel clavulanic acid-inhibited extended-spectrum beta-lactamase, and the class 1 integron In120 in Pseudomonas aeruginosa (2005), Antimicrob. Agents Chemother., 49, 3743-3748.
[Heritier 2005] Heritier, C.; Poirel, L.; Fournier, P.E.; Claverie, J.M.; Raoult, D.; Nordmann, P. Characterization of the naturally occurring oxacillinase of Acinetobacter baumannii (2005), Antimicrob. Agents Chemother., 49, 4174-4179.
[Voha 2006] Voha, C.; Docquier, J.D.; Rossolini, G.M.; Fosse, T. Genetic and biochemical characterization of FUS-1 (OXA-85), a narrow-spectrum class D beta-lactamase from Fusobacterium nucleatum subsp. polymorphum (2006), Antimicrob. Agents Chemother., 50, 2673-2679.
[Badarau 2005] Badarau, A.; Llinas, A.; Laws, A.P.; Damblon, C.; Page, M.I. Inhibitors of metallo-beta-lactamase generated from beta-lactam antibiotics (2005), Biochemistry, 44, 8578-8589.
[Petrella 2006] Petrella, S.; Renard, M.; Ziental-Gelus, N.; Clermont, D.; Jarlier, V.; Sougakoff, W. Characterization of the chromosomal class A beta-lactamase CKO from Citrobacter koseri (2006), FEMS Microbiol. Lett., 254, 285-292.
[Poirel 2005b] Poirel, L.; Heritier, C.; Nordmann, P. Genetic and biochemical characterization of the chromosome-encoded class B beta-lactamases from Shewanella livingstonensis (SLB-1) and Shewanella frigidimarina (SFB-1) (2005), J. Antimicrob. Chemother., 55, 680-685.
[Yamaguchi 2005] Yamaguchi, Y.; Kuroki, T.; Yasuzawa, H.; Higashi, T.; Jin, W.; Kawanami, A.; Yamagata, Y.; Arakawa, Y.; Goto, M.; Kurosaki, H. Probing the role of Asp-120(81) of metallo-beta-lactamase (IMP-1) by site-directed mutagenesis, kinetic studies, and X-ray crystallography (2005), J. Biol. Chem., 280, 20824-20832.
[Garau 2005] Garau, G.; Bebrone, C.; Anne, C.; Galleni, M.; Frere, J.M.; Dideberg, O. A metallo-beta-lactamase enzyme in action: crystal structures of the monozinc carbapenemase CphA and its complex with biapenem (2005), J. Mol. Biol., 345, 785-795.
[Docquier 2003] Docquier, J.D.; Riccio, M.L.; Mugnaioli, C.; Luzzaro, F.; Endimiani, A.; Toniolo, A.; Amicosante, G.; Rossolini, G.M. IMP-12, a new plasmid-encoded metallo-beta-lactamase from a Pseudomonas putida clinical isolate. (2003), Antimicrob. Agents Chemother., 47, 1522-1528.
[Horsfall 2007] Horsfall, L.E.; Garau, G.; Lienard, B.M.; Dideberg, O.; Schofield, C.J.; Frere, J.M.; Galleni, M. Competitive inhibitors of the CphA metallo-beta-lactamase from Aeromonas hydrophila (2007), Antimicrob. Agents Chemother., 51, 2136-2142.
[Girlich 2007] Girlich, D. ; Leclercq, R. ; Naas, T.; Nordmanni, P. Molecular and biochemical characterization of the chromosome-encoded class A beta-lactamase BCL-1 from Bacillus clausii (2007), Antimicrob. Agents Chemother., 51, 4009-4014.
[Doi 2008] Doi, Y.; Poirel, L.; Paterson, D.L.; Nordmann, P. Characterization of a naturally occurring class D beta-lactamase from Achromobacter xylosoxidans (2008), Antimicrob. Agents Chemother., 52, 1952-1956.
[Kontou 2007] Kontou, M.; Pournaras, S.; Kristo, I.; Ikonomidis, A.; Maniatis, A.N.; Stathopoulos, C. Molecular cloning and biochemical characterization of VIM-12, a novel hybrid VIM-1/VIM-2 metallo-beta-lactamase from a Klebsiella pneumoniae clinical isolate, reveal atypical substrate specificity (2007), Biochemistry, 46, 13170-13178.
[Ishii 2007] Ishii, Y.; Galleni, M.; Ma, L.; Frere, J.-M.; Yamaguchi, K. Biochemical characterisation of the CTX-M-14 beta-lactamase (2007), Int. J. Antimicrob. Agents, 29, 159-164.
[Yamaguchi 2007] Yamaguchi, Y.; Jin, W.; Matsunaga, K.; Ikemizu, S.; Yamagata, Y.; Wachino, J.; Shibata, N.; Arakawa, Y.; Kurosaki, H. Crystallographic investigation of the inhibition mode of a VIM-2 metallo-beta-lactamase from Pseudomonas aeruginosa by a mercaptocarboxylate inhibitor (2007), J. Med. Chem., 50, 6647-6653.
[Nauton 2008] Nauton, L.; Kahn, R.; Garau, G.; Hernandez, J.F.; Dideberg, O. Structural insights into the design of inhibitors for the L1 metallo-beta-lactamase from Stenotrophomonas maltophilia (2008), J. Mol. Biol., 375, 257-269.
[Juan 2008] Juan, C.; Beceiro, A.; Gutiérrez, O.; Albertí, S.; Garau, M.; Pérez, J.L.; Bou, G.; Oliver, A. Characterization of the new metallo-beta-lactamase VIM-13 and its integron-borne gene from a Pseudomonas aeruginosa clinical isolate in Spain (2008), Antimicrob. Agents Chemother., 52, 3589-3596.
[Takeda 2008] Takeda, S.; Nakai, T.; Ikeda, F.; Hatano, K. Overproduction of a metallo-beta-lactamase by a strong promoter causes high-level imipenem resistance in a clinical isolate of Pseudomonas aeruginosa (2008), Chemotherapy, 54, 181-187.
[Bedenic 2008] Bedenic, B.; Vranes, J.; Sviben, M.; Beader, N.; Kalenic, S. Postantibiotic and post-beta-lactamase inhibitor effect of carbapenems combined with EDTA against Pseudomonas aeruginosa strains producing VIM-metallo beta-lactamases (2008), Chemotherapy, 54, 188-193.
[Miyajima 2008] Miyajima, Y.; Hiramatsu, K.; Mizukami, E.; Morinaga, R.; Ishii, H.; Shirai, R.; Kishi, K.; Tokimatsu, I.; Saikawa, T.; Kadota, J. In vitro and in vivo potency of polymyxin B against IMP-type metallo-beta-lactamase-producing Pseudomonas aeruginosa (2008), Int. J. Antimicrob. Agents, 32, 437-440.
[Koh 2008] Koh, T.H.; Yamaguchi, K.; Ishii, Y. Characterisation of the metallo-beta-lactamase VIM-6 and its genetic support (2008), Int. J. Antimicrob. Agents, 32, 446-449.
[Tsuchimochi 2008] Tsuchimochi, N.; Takuma, T.; Shimono, N.; Nagasaki, Y.; Uchida, Y.; Harada, M. Antimicrobial susceptibility and molecular epidemiological analysis of clinical strains of Pseudomonas aeruginosa (2008), J. Infect. Chemother., 14, 99-104.
[Garcia-Saez 2008] Garcia-Saez, I.; Docquier, J.D.; Rossolini, G.M.; Dideberg, O. The three-dimensional structure of VIM-2, a Zn-beta-lactamase from Pseudomonas aeruginosa in its reduced and oxidised form (2008), J. Mol. Biol., 375, 604-611.
[Mendonca 2008] Mendonca, N.; Manageiro, V.; Bonnet, R.; Canica, M. Biochemical characterization of SHV-55, an extended-spectrum class a beta -lactamase from Klebsiella pneumoniae (2008), Antimicrob. Agents Chemother., 52, 1897-1898.
[Stoczko 2008] Stoczko, M.; Frere, J.; Rossolini, G.M.; Docquier, J. Functional diversity among metallo-beta -lactamases: characterization of the CAR-1 enzyme of Erwinia carotovora (2008), Antimicrob. Agents Chemother., 52, 2473-2479.
[Samuelsen 2008b] Samuelsen, O.; Castanheira, M.; Walsh, T.R.; Spencer, J. Kinetic characterization of VIM-7, a divergent member of the VIM metallo-beta -lactamase family (2008), Antimicrob. Agents Chemother., 52, 2905-2908.
[Poirel 2009] Poirel, L.; Rodriguez-Martinez, J.; Plesiat, P.; Nordmann, P. Naturally occurring class A beta -lactamases from the Burkholderia cepacia complex (2009), Antimicrob. Agents Chemother., 53, 876-882.
[Bebrone 2008] Bebrone, C.; Anne, C.; Kerff, F.; Garau, G.; De Vriendt, K.; Lantin, R.; Devreese, B.; Van Beeumen, J.; Dideberg, O.; Frere, J.; Galleni, M. Mutational analysis of the zinc- and substrate-binding sites in the CphA metallo-beta -lactamase from Aeromonas hydrophila (2008), Biochem. J., 414, 151-159.
[Adediran 2008] Adediran, S.A.; Pratt, R.F. Inhibition of serine beta -lactamases by vanadate-catechol complexes (2008), Biochemistry, 47, 9467-9474.
[Hu 2009a] Hu, Z.; Spadafora, L.J.; Hajdin, C.E.; Bennett, B.; Crowder, M.W. Structure and mechanism of copper- and nickel-substituted analogues of metallo-beta -lactamase L1 (2009), Biochemistry, 48, 2981-2989.
[Perumal 2008] Perumal, S.K.; Adediran, S.A.; Pratt, R.F. beta -Ketophosphonates as beta -lactamase inhibitors: Intramolecular cooperativity between the hydrophobic subsites of a class D beta -lactamase (2008), Bioorg. Med. Chem., 16, 6987-6994.
[Ahmed 2008] Ahmed, A.M.; Shimamoto, T. Emergence of a cefepime- and cefpirome-resistant Citrobacter freundii clinical isolate harbouring a novel chromosomally encoded AmpC beta -lactamase, CMY-37 (2008), Int. J. Antimicrob. Agents, 32, 256-261.
[Hu 2008c] Hu, Z.; Periyannan, G.; Bennett, B.; Crowder, M.W. Role of the Zn1 and Zn2 sites in Metallo-beta -lactamase L1 (2008), J. Am. Chem. Soc., 130, 14207-14216.
[Llarrull 2008] Llarrull, L.I.; Tioni, M.F.; Vila, A.J. Metal Content and Localization during Turnover in B. cereus Metallo-beta -lactamase (2008), J. Am. Chem. Soc., 130, 15842-15851.
[Sharma 2008] Sharma, N.; Hu, Z.; Crowder, M.W.; Bennett, B. Conformational changes in the metallo-beta -lactamase ImiS during the catalytic reaction: An EPR spectrokinetic study of Co(II)-spin label interactions (2008), J. Am. Chem. Soc., 130, 8215-8222.
[Badarau 2008] Badarau, A.; Page, M.I. Loss of enzyme activity during turnover of the Bacillus cereus beta -lactamase catalyzed hydrolysis of beta -lactams due to loss of zinc ion (2008), J. Biol. Inorg. Chem., 13, 919-928.
[Doublet 2010] Doublet, B.; Robin, F.; Casin, I.; Fabre, L.; Le Fleche, A.; Bonnet, R.; Weill, F.X. Molecular and biochemical characterization of the natural chromosome-encoded class A beta-lactamase from Pseudomonas luteola (2010), Antimicrob. Agents Chemother., 54, 45-51.
[Docquier 2009] Docquier, J.D.; Calderone, V.; De Luca, F.; Benvenuti, M.; Giuliani, F.; Bellucci, L.; Tafi, A.; Nordmann, P.; Botta, M.; Rossolini, G.M.; Mangani, S. Crystal structure of the OXA-48 beta-lactamase reveals mechanistic diversity among class D carbapenemases (2009), Chem. Biol., 16, 540-547.
[Lassaux 2011] Lassaux, P.; Traore, D.A.; Loisel, E.; Favier, A.; Docquier, J.D.; Sohier, J.S.; Laurent, C.; Bebrone, C.; Frere, J.M.; Ferrer, J.L.; Galleni, M. Biochemical and structural characterization of the subclass B1 metallo-beta-lactamase VIM-4 (2011), Antimicrob. Agents Chemother., 55, 1248-1255.
[Borgianni 2011] Borgianni, L.; Prandi, S.; Salden, L.; Santella, G.; Hanson, N.D.; Rossolini, G.M.; Docquier, J.D. Genetic context and biochemical characterization of the IMP-18 metallo-beta-lactamase identified in a Pseudomonas aeruginosa isolate from the United States (2011), Antimicrob. Agents Chemother., 55, 140-145.
[Santella 2011] Santella, G.; Docquier, J.D.; Gutkind, G.; Rossolini, G.M.; Radice, M. Purification and biochemical characterization of IMP-13 metallo-beta-lactamase (2011), Antimicrob. Agents Chemother., 55, 399-401.
[Fonseca 2011] Fonseca, F.; Arthur, C.J.; Bromley, E.H.; Samyn, B.; Moerman, P.; Saavedra, M.J.; Correia, A.; Spencer, J. Biochemical characterization of Sfh-I, a subclass B2 metallo-beta-lactamase from Serratia fonticola UTAD54 (2011), Antimicrob. Agents Chemother., 55, 5392-5395.
[Bonnin 2012] Bonnin, R.A.; Ocampo-Sosa, A.A.; Poirel, L.; Guet-Revillet, H.; Nordmann, P. Biochemical and genetic characterization of carbapenem-hydrolyzing beta-lactamase OXA-229 from Acinetobacter bereziniae (2012), Antimicrob. Agents Chemother., 56, 3923-3927.
[Griffin 2011] Griffin, D.H.; Richmond, T.K.; Sanchez, C.; Moller, A.J.; Breece, R.M.; Tierney, D.L.; Bennett, B.; Crowder, M.W. Structural and kinetic studies on metallo-beta-lactamase IMP-1 (2011), Biochemistry, 50, 9125-9134.
[Borra 2011] Borra, P.S.; Leiros, H.K.; Ahmad, R.; Spencer, J.; Leiros, I.; Walsh, T.R.; Sundsfjord, A.; Samuelsen, O. Structural and computational investigations of VIM-7: insights into the substrate specificity of vim metallo-beta-lactamases (2011), J. Mol. Biol., 411, 174-189.
[Shimada 2010] Shimada, A.; Ishikawa, H.; Nakagawa, N.; Kuramitsu, S.; Masui, R. The first crystal structure of an archaeal metallo-beta-lactamase superfamily protein; ST1585 from Sulfolobus tokodaii (2010), Proteins Struct. Funct. Bioinform., 78, 2399-2402.
[Borgianni 2015] Borgianni, L.; De Luca, F.; Thaller, M.C.; Chong, Y.; Rossolini, G.M.; Docquier, J.D. Biochemical characterization of the POM-1 metallo-beta-lactamase from Pseudomonas otitidis (2015), Antimicrob. Agents Chemother., 59, 1755-1758.
[Hazra 2014] Hazra, S.; Xu, H.; Blanchard, J.S. Tebipenem, a new carbapenem antibiotic, is a slow substrate that inhibits the beta-lactamase from Mycobacterium tuberculosis (2014), Biochemistry, 53, 3671-3678.
[Aitha 2014] Aitha, M.; Marts, A.R.; Bergstrom, A.; Moeller, A.J.; Moritz, L.; Turner, L.; Nix, J.C.; Bonomo, R.A.; Page, R.C.; Tierney, D.L.; Crowder, M.W. Biochemical, mechanistic, and spectroscopic characterization of metallo-beta-lactamase VIM-2 (2014), Biochemistry, 53, 7321-7331.
[Yamaguchi 2015] Yamaguchi, Y.; Matsueda, S.; Matsunaga, K.; Takashio, N.; Toma-Fukai, S.; Yamagata, Y.; Shibata, N.; Wachino, J.; Shibayama, K.; Arakawa, Y.; Kurosaki, H. Crystal structure of IMP-2 metallo-beta-lactamase from Acinetobacter spp.: comparison of active-site loop structures between IMP-1 and IMP-2 (2015), Biol. Pharm. Bull., 38, 96-101.
[Zhang 2014] Zhang, Y.L.; Yang, K.W.; Zhou, Y.J.; LaCuran, A.E.; Oelschlaeger, P.; Crowder, M.W. Diaryl-substituted azolylthioacetamides: Inhibitor discovery of New Delhi metallo-beta-lactamase-1 (NDM-1) (2014), ChemMedChem, 9, 2445-2448.
[Papp-Wallace 2014] Papp-Wallace, K.M.; Mallo, S.; Bethel, C.R.; Taracila, M.A.; Hujer, A.M.; Fernandez, A.; Gatta, J.A.; Smith, K.M.; Xu, Y.; Page, M.G.; Desarbre, E.; Bou, G.; Bonomo, R.A. A kinetic analysis of the inhibition of FOX-4 beta-lactamase, a plasmid-mediated AmpC cephalosporinase, by monocyclic beta-lactams and carbapenems (2014), J. Antimicrob. Chemother., 69, 682-690.
[Makena 2015] Makena, A.; Brem, J.; Pfeffer, I.; Geffen, R.E.; Wilkins, S.E.; Tarhonskaya, H.; Flashman, E.; Phee, L.M.; Wareham, D.W.; Schofield, C.J. Biochemical characterization of New Delhi metallo-beta-lactamase variants reveals differences in protein stability (2015), J. Antimicrob. Chemother., 70, 463-469.
[Kristiansen 2015] Kristiansen, A.; Grgic, M.; Altermark, B.; Leiros, I. Properties and distribution of a metallo-beta-lactamase (ALI-1) from the fish pathogen Aliivibrio salmonicida LFI1238 (2015), J. Antimicrob. Chemother., 70, 766-772.
[Kumar 2018] Kumar, G.; Biswal, S.; Nathan, S.; Ghosh, A.S. Glutamate residues at positions 162 and 164 influence the beta-lactamase activity of SHV-14 obtained from Klebsiella pneumoniae (2018), FEMS Microbiol. Lett., 365, fnx259 .
[Kumar 2019] Kumar, G.; Issa, B.; Biswal, S.; Jain, D.; Bhattacharjee, A.; Ghosh, A.S. Glutamic acid at position 152 and serine at position 191 are the key residues required for the metallo-beta-lactamase activity of NDM-7 (2019), Int. J. Antimicrob. Agents, 55, 105824 .
[Gangadharappa 2019] Gangadharappa, B.S.; Sharath, R.; Revanasiddappa, P.D.; Chandramohan, V.; Balasubramaniam, M.; Vardhineni, T.P. Structural insights of metallo-beta-lactamase revealed an effective way of inhibition of enzyme by natural inhibitors (2019), J. Biomol. Struct. Dyn., 38, 3757-3771 .
[Bansal 2017] Bansal, A.; Kar, D.; Pandey, S.D.; Matcha, A.; Kumar, N.G.; Nathan, S.; Ghosh, A.S. A tyrosine residue along with a glutamic acid of the omega-like loop governs the beta-lactamase activity of MSMEG_4455 in Mycobacterium smegmatis (2017), Protein J., 36, 220-227 .